A biochemical reaction

## Equation
Feruloyl-CoA + 3 Malonyl-CoA <=> Homoeriodictyol chalcone + 4 CoA + 3 CO2

## Compounds
- CoA (C00010, C21H36N7O16P3S)
- CO2 (C00011, CO2)
- Malonyl-CoA (C00083, C24H38N7O19P3S)
- Feruloyl-CoA (C00406, C31H44N7O19P3S)
- Homoeriodictyol chalcone (C16405, C16H14O6)

## Substrate-product pairs
- CoA / Malonyl-CoA (RC00004)
- CoA / Feruloyl-CoA (RC00004)
- Feruloyl-CoA / Homoeriodictyol chalcone (RC02726)

## Pathways
- Flavonoid biosynthesis (map00941)

The reaction described above: malonyl-CoA:feruloyl-CoA malonyltransferase (cyclizing)
KEGG reaction R07989

## Enzymes
- chalcone synthase (EC 2.3.1.74)

## Orthologs
- chalcone synthase (CHS, K00660): Arabidopsis TT4
